Long-chain aldehyde (cpd11709) in ModelSEED biochemistry

formula C3H5OR, charge 0, mass 58.0; SMILES *CCC=O

Synonyms: Odd-Straight-Chain-234-Sat-FALD; a straight chain 2,3,4-saturated fatty aldehyde; an n-alkanal; an odd numbered straight chain 2,3,4-saturated fatty aldehyde

KEGG C00609; MetaCyc Odd-Straight-Chain-234-Sat-FALD, Straight-Chain-234-Sat-FALD; ChEBI 12834

Formed in:
- O2 + 2 Long-chain alcohol <=> 2 H2O + 2 Long-chain aldehyde (rxn05761, EC 1.1.3.20)
- R2-2OH-Straight-Chain-234-Sat-FA-CoA <=> Formyl-CoA + Long-chain aldehyde (rxn44797)
Consumed in:
- H2O + NAD + Long-chain aldehyde <=> NADH + H+ + Long-chain carboxylate (rxn06082, EC 1.2.1.48)
- NADP + CoA + Long-chain aldehyde <=> NADPH + Long-chain acyl-CoA (rxn06192, EC 1.2.1.50)
- Long-chain aldehyde <=> CO + RH (rxn16308, EC 4.1.99.5)
- NAD + ACP + Long-chain aldehyde <=> NADH + H+ + Acyl-[acyl-carrier protein] (rxn16326, EC 1.2.1.80)
- NADP + ACP + Long-chain aldehyde <=> NADPH + H+ + Acyl-[acyl-carrier protein] (rxn16327, EC 1.2.1.80)
- NADP + Long-chain aldehyde + Protein L-cysteine <=> NADPH + H+ + Acyl-protein thioester (rxn40319)
- O2 + FMNH2 + Long-chain aldehyde <=> H2O + FMN + Higher fatty acid + hn (rxn40320)
- H2O + NAD + Long-chain aldehyde <=> NADH + H+ + Higher fatty acid (rxn42318)
- NAD + Long-chain aldehyde <=> NADH + H+ + an alk-2-enal (rxn48855)
- NADP + Long-chain aldehyde <=> NADPH + H+ + an alk-2-enal (rxn48856)